Neuroprotective effects of H2S in Parkinson’s disease
Hydrogen Sulfide and Endoplasmic Reticulum Stress: A Potential Therapeutic Target for Central Nervous System Degeneration Diseases. Huimin Zhong, et al. Front Pharmacol. 2020;11:702. PMC7240010, F3

Neuroprotective effects of H2S in Parkinson’s disease. Oxidative stress, mitochondrial dysfunction, apoptosis has been considered as possible mechanisms to cause Parkinson’s disease, thereby leading to ERS. MPP+ is the active metabolite of MPTP, which functions to stimulate the generation of superoxide radicals in vitro and induce cell apoptosis. H2S can attenuate the MPTP-induced accumulation of ROS, thereby reducing oxidative stress and ERS. UCP2 can function for H2S to reduce ROS production, acting upstream of KATP channels. In addition, H2S can directly and indirectly reduce ROS accumulation through the KATP/PI3K/AKT/Bcl-2 pathway.

Possible Homo sapiens genes, matched automatically to the figure's text: MMP9, MMP15, MMP16, MMP17, MMP19, MMP24, MMP28, MMP21, MMP1, MMP2, MMP3, MMP7, MMP8, MMP10, MMP11, MMP12, MMP13, MMP14, MMP23B, MMP20, MMP27, MMP25, UCP2, PIK3CA, PIK3CG, PIK3R3, PIK3R4, PIK3CB, PIK3CD, PIK3R5, PIK3R6, AKT2, AKT3, AKT1, BCL2
